GMP biosynthesis in Chlorobium phaeobacteroides (strain BS1)

Class: Purine metabolism

Sub-pathway: GMP from XMP (L-Gln route)
Step 1 of 1: GMP synthase [glutamine-hydrolyzing], gene guaA (Cphamn1_0342), UniProt B3ELI1, EC 6.3.5.2
  XMP + L-glutamine + ATP + H2O = GMP + L-glutamate + AMP + diphosphate + 2 H(+) [RHEA:11680]
  Evidence for the pathway: by sequence model
